CRYGC
Type: protein
Organism: Homo sapiens
Identifier: P07315
Protein name: Gamma-crystallin C

Curated causal relations that act on it:
CRYAB (Alpha-crystallin B chain) up-regulates the activity of CRYGC by binding.
  Evidence (PMID 20621668; in vitro): Human gamma-crystallins are long-lived, unusually stable proteins of the eye lens exhibiting duplicated, double Greek key domains. The lens also contains high concentrations of the small heat shock chaperone alpha-crystallin, which suppresses aggregation of model substrates in vitro. Mature-onset cataract is believed to represent an aggregated state of partially unfolded and covalently damaged crystallins. The alphaB-crystallin oligomers formed long-lived stable complexes with their gammaD-crystallin substrates. These in vitro results provide support for protein unfolding/protein aggregation models for cataract, with alpha-crystallin suppressing aggregation of damaged or unfolded proteins through early adulthood but becoming saturated with advancing age.